EC 2.7.10.1: receptor protein-tyrosine kinase

Reaction catalysed:
- L-tyrosyl-[protein] + ATP = O-phospho-L-tyrosyl-[protein] + ADP + H(+)
Other names: receptor protein tyrosine kinase
Comments:
- The receptor protein-tyrosine kinases, which can be defined as having a transmembrane domain, are a large and diverse multigene family found only in metazoans.
- In the human genome, 58 receptor-type protein-tyrosine kinases have been identified and these are distributed into 20 subfamilies.
- Formerly EC 2.7.1.112.
Class: Transferases (EC 2.-.-.-) > Transferring phosphorus-containing groups (EC 2.7.-.-) > Protein-tyrosine kinases (EC 2.7.10.-)
Rhea reactions: L-tyrosyl-[protein] + ATP = O-phospho-L-tyrosyl-[protein] + ADP + H(+) (RHEA:10596)
Cofactors recorded on its proteins: Mg(2+) (13), Mn(2+) (7), Ca(2+) (3)

Swiss-Prot proteins (316 in 73 organisms):
- Aedes aegypti (Yellowfever mosquito) (Culex aegypti): InR (Q93105)
- Aotus nancymaae (Ma's night monkey): MET (Q07DV8)
- Apis mellifera (Honeybee): Egfr (P0CY46)
- Arabidopsis thaliana (Mouse-ear cress): BAK1 (Q94F62), BRI1 (O22476), BRL3 (Q9LJF3), CEPR1 (Q9FGL5), CEPR2 (Q9C7T7), HT1 (Q2MHE4), PXC3 (O22938), At5g59670 (Q9FN94), RLK5 (P47735), At3g21340 (Q9LIG2), SOBIR1 (Q9SKB2), SERK1 (Q94AG2), SERK4 (Q9SKG5), At1g52310 (Q9C823)
- Atelerix albiventris (Middle-African hedgehog) (Four-toed hedgehog): MET (Q00PJ8)
- Ateles geoffroyi (Black-handed spider monkey) (Geoffroy's spider monkey): MET (Q09YL1)
- Avian erythroblastosis virus (strain ES4) (AEV): V-ERBB (P00535)
- Avian erythroblastosis virus (strain ts167) (AEV): V-ERBB (P11273)
- Avian leukosis virus (ALV): V-ERBB (P00534)
- Avian retrovirus RPL30: V-RYK (P33497)
- Bombyx mori (Silk moth): tor (D2IYS2)
- Bos taurus (Bovine): IGF1R (Q05688), KIT (P43481), MET (Q769I5), TIE1 (Q06805), TEK (Q06807)
- Branchiostoma lanceolatum (Common lancelet) (Amphioxus lanceolatum): O02466
- Caenorhabditis elegans: cam-1 (G5EGK5), ddr-2 (Q95ZV7), egl-15 (Q10656), daf-2 (Q968Y9), kin-15 (P34891), kin-16 (P34892), let-23 (P24348), old-1 (Q17833), scd-2 (O76411), svh-2 (H2KZU7), vab-1 (O61460), ver-3 (Q21038), ver-4 (Q21041), F09A5.2 (Q19238)
- Callithrix jacchus (White-tufted-ear marmoset) (Simia Jacchus): KIT (Q76II0), MET (Q2QLG5)
- Canis lupus familiaris (Dog) (Canis familiaris): ALK (P0DV84), ERBB2 (O18735), KIT (O97799), MET (Q75ZY9), PDGFRB (Q6QNF3)
- Capra hircus (Goat): KIT (Q28317)
- Cavia porcellus (Guinea pig): INSRR (P14617)
- Chlorocebus aethiops (Green monkey) (Cercopithecus aethiops): MET (Q2IBA6)
- Ciona intestinalis (Transparent sea squirt) (Ascidia intestinalis): FGFR (Q4H3K6)
- Colobus guereza (Mantled guereza) (Eastern black-and-white colobus monkey): MET (Q07DZ1)
- Coturnix coturnix (Common quail) (Tetrao coturnix): FGFR4 (Q90330), FLT4 (P79701)
- Coturnix japonica (Japanese quail) (Coturnix coturnix japonica): EPHB2 (Q90344), KDR (P52583)
- Danio rerio (Zebrafish) (Brachydanio rerio): alk (F8W3R9), csf1r (Q9I8N6), epha4a (O13148), ephb4a (O73875), ephb4b (O73878), epha3 (O13146), ephb3 (O13147), fgfr2 (Q8JG38), fgfr3 (Q9I8X3), fgfr4 (Q90413), fgfr1a (Q90Z00), kita (Q8JFR5), ltk (F1QVU0), pdgfra (Q9DE49), tie1 (O73792), tek (O73791), tyro3 (Q9YI66), kdr (Q5GIT4), flt4 (Q5MD89), kdrl (Q8AXB3)
- Dasypus novemcinctus (Nine-banded armadillo): MET (Q07E48)
- Dictyostelium discoideum (Social amoeba): 7tmk1 (Q54N73)
- Drosophila melanogaster (Fruit fly): sev (P13368), Cad96Ca (Q9VBW3), Egfr (P04412), htl (Q07407), btl (Q09147), InR (P09208), Ror (Q24488), Nrk (Q9V6K3), tor (P18475)
- Drosophila virilis (Fruit fly): sev (P20806)
- Dugesia japonica (Planarian): FGFR1 (Q8MY86), FGFR2 (Q8MY85)
- Echinops telfairi (Lesser hedgehog tenrec): MET (A1X150)
- Equus caballus (Horse): MET (Q2QLA9)
- Eulemur macaco macaco (Black lemur): MET (Q2IBG7)
- Feline sarcoma virus (strain Hardy-Zuckerman 4): V-KIT (P04048)
- Feline sarcoma virus (strain McDonough): V-FMS (P00545)
- Felis catus (Cat) (Felis silvestris catus): CSF1R (P13369), KIT (Q28889), MET (A0M8S8)
- Gallus gallus (Chicken): EGFR (P13387), EPHA3 (P29318), EPHA4 (Q07496), EPHA5 (P54755), EPHA7 (O42422), EPHB1 (Q07494), EPHB2 (P28693), EPHB3 (Q07498), EPHB5 (Q07497), FGFR1 (P21804), FGFR2 (P18461), FGFR3 (P18460), KIT (Q08156), MUSK (Q8AXY6), NTRK1 (Q91009), NTRK2 (Q91987), NTRK3 (Q91044), PDGFRA (Q9PUF6), ROS1 (P08941), TYRO3 (Q98949), FLT1 (Q8QHL3)
- Geodia cydonium (Sponge): TK (P42159)
- Gorilla gorilla gorilla (Western lowland gorilla): MET (Q2IBF2)
- Halocynthia roretzi (Sea squirt) (Cynthia roretzi): FGFR (Q95YM9)
- Homo sapiens (Human): ALK (Q9UM73), CSF1R (P07333), DDR1 (Q08345), DDR2 (Q16832), EGFR (P00533), EPHA1 (P21709), EPHA2 (P29317), EPHA3 (P29320), EPHA4 (P54764), EPHA5 (P54756), EPHA6 (Q9UF33), EPHA7 (Q15375), EPHA8 (P29322), EPHB1 (P54762), EPHB2 (P29323), EPHB3 (P54753), EPHB4 (P54760), ERBB2 (P04626), ERBB3 (P21860), ERBB4 (Q15303), FGFR1 (P11362), FGFR2 (P21802), FGFR3 (P22607), FGFR4 (P22455), FLT3 (P36888), IGF1R (P08069), INSRR (P14616), INSR (P06213), KIT (P10721), LTK (P29376), MERTK (Q12866), MET (P08581), MUSK (O15146), NTRK1 (P04629), NTRK2 (Q16620), NTRK3 (Q16288), PDGFRA (P16234), PDGFRB (P09619), RET (P07949), MST1R (Q04912), ROR2 (Q01974), ROS1 (P08922), TIE1 (P35590), TEK (Q02763), TYRO3 (Q06418), AXL (P30530), FLT1 (P17948), KDR (P35968), FLT4 (P35916)
- Hydra vulgaris (Hydra) (Hydra attenuata): FGFR (Q86PM4), HTK7 (Q25197)
- Loxodonta africana (African elephant): MET (Q108U6)
- Lymnaea stagnalis (Great pond snail) (Helix stagnalis): Q25410, O76997
- Macaca fascicularis (Crab-eating macaque) (Cynomolgus monkey): EPHA2 (Q1KL86), NTRK3 (Q5IFJ9)
- Macaca mulatta (Rhesus macaque): EGFR (P55245), INSR (Q28516)
- Mesocricetus auratus (Golden hamster): ERBB2 (Q60553)
- Microcebus murinus (Gray mouse lemur) (Lemur murinus): MET (Q2QL89)
- Muntiacus muntjak (Barking deer) (Indian muntjac): MET (Q09YK0)
- Mus musculus (Mouse): Alk (P97793), Csf1r (P09581), Ddr1 (Q03146), Ddr2 (Q62371), Egfr (Q01279), Epha1 (Q60750), Epha2 (Q03145), Epha3 (P29319), Epha4 (Q03137), Epha5 (Q60629), Epha6 (Q62413), Epha7 (Q61772), Epha8 (O09127), Ephb1 (Q8CBF3), Ephb2 (P54763), Ephb3 (P54754), Ephb4 (P54761), Erbb2 (P70424), Erbb3 (Q61526), Erbb4 (Q61527), Fgfr1 (P16092), Fgfr2 (P21803), Fgfr3 (Q61851), Fgfr4 (Q03142), Flt3 (Q00342), Igf1r (Q60751), Insrr (Q9WTL4), Insr (P15208), Kit (P05532), Ltk (P08923), Mertk (Q60805), Met (P16056), Musk (Q61006), Ntrk1 (Q3UFB7), Ntrk2 (P15209), Ntrk3 (Q6VNS1), Pdgfra (P26618), Pdgfrb (P05622), Ret (P35546), Mst1r (Q62190), Ror2 (Q9Z138), Ros1 (Q78DX7), Tie1 (Q06806), Tek (Q02858), Tyro3 (P55144), Axl (Q00993), Flt1 (P35969), Kdr (P35918), Flt4 (P35917)
- Mustela putorius furo (European domestic ferret) (Mustela furo): MET (Q07E24)
- Neofelis nebulosa (Clouded leopard): MET (Q07E37)
- Nomascus leucogenys (Northern white-cheeked gibbon) (Hylobates leucogenys): MET (Q07DY1)
- Notophthalmus viridescens (Eastern newt) (Triturus viridescens): FGFR2 (Q91147)
- Ornithorhynchus anatinus (Duckbill platypus): MET (Q07E01)
- Oryctolagus cuniculus (Rabbit): MET (Q09YN5)
- Otolemur garnettii (Small-eared galago) (Garnett's greater bushbaby): MET (Q2QLH6)
- Ovis aries (Sheep): MET (Q09YI9)
- Pan troglodytes (Chimpanzee): DDR1 (Q7YR43), MET (Q2QLF1), NTRK3 (Q5IS37)
- Papio anubis (Olive baboon): MET (A0M8R7)
- Petunia integrifolia (Violet-flowered petunia) (Salpiglossis integrifolia): PRK1 (Q40902)
- Plecturocebus moloch (Dusky titi monkey) (Callicebus moloch): MET (Q2QLC0)
- Pleurodeles waltl (Iberian ribbed newt): FGFR1 (Q91285), FGFR2 (Q91286), FGFR3 (Q91287), FGFR4 (Q91288)
- Pongo abelii (Sumatran orangutan) (Pongo pygmaeus abelii): ERBB3 (Q5RB22), MET (Q2IBD8)
- Rattus norvegicus (Rat): Csf1r (Q00495), Ddr1 (Q63474), Epha3 (O08680), Epha5 (P54757), Epha6 (P54758), Epha7 (P54759), Epha8 (P29321), Ephb1 (P09759), Erbb2 (P06494), Erbb3 (Q62799), Erbb4 (Q62956), Fgfr1 (Q04589), Fgfr4 (Q498D6), Igf1r (P24062), Insrr (Q64716), Insr (P15127), Mertk (P57097), Met (P97523), Musk (Q62838), Ntrk1 (P35739), Ntrk2 (Q63604), Ntrk3 (Q03351), Pdgfra (P20786), Pdgfrb (Q05030), Ret (G3V9H8), Ros1 (Q63132), Tyro3 (P55146), Flt1 (P53767), Kdr (O08775), Flt4 (Q91ZT1)
- Rhinolophus ferrumequinum (Greater horseshoe bat): MET (Q2IBC0)
- Saimiri boliviensis boliviensis (Bolivian squirrel monkey): MET (Q09YH7), NTRK3 (Q5IS82)
- Strongylocentrotus purpuratus (Purple sea urchin): FGFR (Q26614)
- Sus scrofa (Pig): IGF1R (Q29000), KIT (Q2HWD6), MET (Q2QLE0), NTRK3 (P24786)
- Takifugu rubripes (Japanese pufferfish) (Fugu rubripes): csf1r1 (P79750), csf1r2 (Q8UVR8), kit (Q8AXC6), pdgfra (Q8AXC7), pdgfrb (P79749)
- UR2 avian sarcoma virus (UR2SV) (Avian sarcoma virus (strain UR2)): V-ROS (P00529)
- Xenopus laevis (African clawed frog): epha4-a (Q91845), epha4-b (Q91694), ephb1-a (Q91571), ephb1-b (Q91736), ephb3 (Q91735), fgfr1 (P22182), fgfr2 (Q03364), fgfr3 (O42127), fgfr4 (Q91743), igf1r (O73798), insr (Q9PVZ4), kit (Q91909), pdgfra (P26619), tyro3 (Q8QFP9)
- Xenopus tropicalis (Western clawed frog) (Silurana tropicalis): tyro3 (A0JM20)
- Xiphophorus maculatus (Southern platyfish) (Platypoecilus maculatus): xmrk (P13388)
